N-hexadecanoyl-1,2-di-(9Z-octadecenoyl)-sn-glycero-3-phosphoethanolamine + H2O = N-hexadecanoylethanolamine + 1,2-di-(9Z-octadecenoyl)-sn-glycero-3-phosphate + H(+)
Rhea reaction RHEA:45540

Left side:
- N-hexadecanoyl-1,2-di-(9Z-octadecenoyl)-sn-glycero-3-phosphoethanolamine [N-palmitoyl-1,2-dioleoyl-sn-glycero-3-phosphoethanolamine(1−)]: CHEBI:78097; formula C57H107NO9P, charge -1; SMILES CCCCCCCC/C=C\CCCCCCCC(=O)OC[C@H](COP(=O)([O-])OCCNC(=O)CCCCCCCCCCCCCCC)OC(=O)CCCCCCC/C=C\CCCCCCCC
- H2O [water]: CHEBI:15377; formula H2O, charge 0; SMILES O
Right side:
- N-hexadecanoylethanolamine [palmitoyl ethanolamide]: CHEBI:71464; formula C18H37NO2, charge 0; SMILES CCCCCCCCCCCCCCCC(=O)NCCO
- 1,2-di-(9Z-octadecenoyl)-sn-glycero-3-phosphate [1,2-dioleoyl-sn-glycero-3-phosphate(2−)]: CHEBI:74546; formula C39H71O8P, charge -2; SMILES CCCCCCCC/C=C\CCCCCCCC(=O)OC[C@H](COP(=O)([O-])[O-])OC(=O)CCCCCCC/C=C\CCCCCCCC
- H(+) [hydron]: CHEBI:15378; formula H, charge 1; SMILES [H+]
Reaction SMILES (left to right): CCCCCCCC/C=C\CCCCCCCC(=O)OC[C@H](COP(=O)([O-])OCCNC(=O)CCCCCCCCCCCCCCC)OC(=O)CCCCCCC/C=C\CCCCCCCC.[H]O[H]>>CCCCCCCCCCCCCCCC(=O)NCCO.CCCCCCCC/C=C\CCCCCCCC(=O)OC[C@H](COP(=O)([O-])[O-])OC(=O)CCCCCCC/C=C\CCCCCCCC.[H+]
Status: approved, chemically balanced.
Gene Ontology function: GO:0070290 N-acylphosphatidylethanolamine-specific phospholipase D activity
Specific form of: N-hexadecanoyl-1,2-diacyl-sn-glycero-3-phosphoethanolamine + H2O = N-hexadecanoylethanolamine + a 1,2-diacyl-sn-glycero-3-phosphate + H(+) (RHEA:56544)

Enzymes curated in Swiss-Prot (5 proteins, 5 organisms):
- Homo sapiens (Human): NAPEPLD, N-acyl-phosphatidylethanolamine-hydrolyzing phospholipase D (Q6IQ20; physiological direction left-to-right; experimental; PMID:16527816)
- Mus musculus (Mouse): Napepld, N-acyl-phosphatidylethanolamine-hydrolyzing phospholipase D (Q8BH82; physiological direction left-to-right; experimental; PMID:15760304, PMID:16605240, PMID:17655883, PMID:21801852)
- Rattus norvegicus (Rat): Napepld, N-acyl-phosphatidylethanolamine-hydrolyzing phospholipase D (Q769K2; physiological direction left-to-right; experimental; PMID:16527816, PMID:17655883)
- Bos taurus (Bovine): NAPEPLD, N-acyl-phosphatidylethanolamine-hydrolyzing phospholipase D (Q58CN9; physiological direction left-to-right; by similarity)
- Pongo abelii (Sumatran orangutan) (Pongo pygmaeus abelii): NAPEPLD, N-acyl-phosphatidylethanolamine-hydrolyzing phospholipase D (Q5RCU3; physiological direction left-to-right; by similarity)

Literature: PMID:22825852, PMID:15760304, PMID:17655883, PMID:16527816
